Zur regulon
Psychrobacter arcticum 273-4, RegPrecise 3

Biological process: Zinc homeostasis
Effector: Zinc ion, (Zn2+)
Regulator family: FUR
Regulator locus tag: Psyc_2033
Regulog: Zur - Moraxellaceae
Regulator type: Transcription factor
Regulation mode: repressor
Size: 5 genes in 3 operons
Method: comparative genomics reconstruction; positions are relative to the first gene's start codon

Regulated operons:
- Psyc_1790. Site: AAATTGATATATTATAAAATAAT at -165 (score 5.7). Genes: Psyc_1790: Zn-dependent hydrolases, including glyoxylases.
- zur-znuC-znuB. Site: ATTATGTTATACTATAACATAAT at -187 (score 6.8). Genes: zur (Psyc_2033): Zinc uptake regulation protein ZUR; znuC (Psyc_2034): Zinc ABC transporter, ATP-binding protein ZnuC; znuB (Psyc_2035): Zinc ABC transporter, inner membrane permease protein ZnuB.
- znuA. Site: ATTATGTTATAGTATAACATAAT at -83 (score 6.8). Genes: znuA (Psyc_2032): Zinc ABC transporter, periplasmic-binding protein ZnuA.
